Organism: Pseudomonas aeruginosa PAO1
Location: Extracellular
General function: single-species biofilm formation, amyloid fibril formation

Protein: FapA (fapA, PA1956)